Azobenzene‐Based Glycomacrocycles: Synthesis, Photoisomerization, and Photomodulation of Liquid Crystal Helical Pitch with Helix Inversion
Azobenzene‐Based Glycomacrocycles: Synthesis, Photoisomerization, and Photomodulation of Liquid Crystal Helical Pitch with Helix Inversion. Gaoyu Li, et al. Chemistry. 2025 Oct 24;31(64). PMC12624314, S1

Synthetic pathway of the azobenzene glycomacrolactones 1 and 2
